MIBiG BGC0002564: megapolibactin Acyc, megapolibactin Bcyc, megapolibactin A, megapolibactin B and 4 more

Organism: Paraburkholderia megapolitana (NCBI taxon 420953)
Biosynthetic class: NRPS, Type I
Locus: CP041745.1, positions 901250-941056
Annotation: completeness unknown, quality questionable.

Compounds
- megapolibactin Acyc: SMILES CCCCCCC[C@@H](O)CC(=O)NCC(=O)N[C@@H](C(=O)N[C@H]1COC(=O)[C@@H](CCC[N+]([O-])=NO)NC(=O)[C@H](C)NC(=O)[C@@H](CCC[N+]([O-])=NO)NC(=O)[C@@H]([C@@H](C)O)NC1=O)[C@@H](O)C(=O)O; database ids npatlas:NPA033107
- megapolibactin Bcyc: SMILES CCCCCCCCC[C@@H](O)CC(=O)NCC(=O)N[C@@H](C(=O)N[C@H]1COC(=O)[C@@H](CCCN(O)N=O)NC(=O)[C@H](C)NC(=O)[C@@H](CCCN(O)N=O)NC(=O)[C@@H]([C@@H](C)O)NC1=O)[C@@H](O)C(=O)O; database ids npatlas:NPA033108
- megapolibactin A: SMILES CCCCCCC[C@@H](O)CC(=O)NCC(=O)N[C@@H](C(=O)N[C@@H](CO)C(=O)N[C@@H](C(=O)N[C@H](CCCN(O)N=O)C(=O)N[C@@H](C)C(=O)N[C@H](CCCN(O)N=O)C(=O)O)[C@@H](C)O)[C@@H](O)C(=O)O; database ids npatlas:NPA025683
- megapolibactin B: SMILES CCCCCCCCC[C@@H](O)CC(=O)NCC(=O)N[C@@H](C(=O)N[C@@H](CO)C(=O)N[C@@H](C(=O)N[C@H](CCCN(O)N=O)C(=O)N[C@@H](C)C(=O)N[C@H](CCCN(O)N=O)C(=O)O)[C@@H](C)O)[C@@H](O)C(=O)O; database ids npatlas:NPA025684
- megapolibactin C: SMILES CCCCCCCCCCC[C@@H](O)CC(=O)NCC(=O)N[C@@H](C(=O)N[C@@H](CO)C(=O)N[C@@H](C(=O)N[C@H](CCCN(O)N=O)C(=O)N[C@@H](C)C(=O)N[C@H](CCCN(O)N=O)C(=O)O)[C@@H](C)O)[C@@H](O)C(=O)O; database ids npatlas:NPA025685
- megapolibactin D: SMILES CCCCCCC[C@@H](O)CC(=O)NCC(=O)N[C@@H](C(=O)N[C@@H](CO)C(=O)N[C@@H](C(=O)N[C@H](CCCN(O)N=O)C(=O)N[C@@H](CO)C(=O)N[C@H](CCCN(O)N=O)C(=O)O)[C@@H](C)O)[C@@H](O)C(=O)O; database ids npatlas:NPA025686
- megapolibactin E: SMILES CCCCCCCCC[C@@H](O)CC(=O)NCC(=O)N[C@@H](C(=O)N[C@@H](CO)C(=O)N[C@@H](C(=O)N[C@H](CCCN(O)N=O)C(=O)N[C@@H](CO)C(=O)N[C@H](CCCN(O)N=O)C(=O)O)[C@@H](C)O)[C@@H](O)C(=O)O; database ids npatlas:NPA025687
- megapolibactin F: SMILES CCCCCCCCCCC[C@@H](O)CC(=O)NCC(=O)N[C@@H](C(=O)N[C@@H](CO)C(=O)N[C@@H](C(=O)N[C@H](CCCN(O)N=O)C(=O)N[C@@H](CO)C(=O)N[C@H](CCCN(O)N=O)C(=O)O)[C@@H](C)O)[C@@H](O)C(=O)O; database ids npatlas:NPA025688

Genes, in cluster order
- FNZ07_17525 (QDQ83025.1): MbtH family NRPS accessory protein. predicted role: biosynthetic, additional
- FNZ07_17530 (QDQ83026.1): thioesterase. predicted role: biosynthetic, additional; domain order Thioesterase
- FNZ07_17535 (QDQ83027.1): TauD/TfdA family dioxygenase. predicted role: biosynthetic; domain order TauD
- FNZ07_17540 (QDQ83028.1): peptide synthetase. predicted role: biosynthetic; domains GrbD
- FNZ07_17545: YqcI/YcgG family protein. predicted role: biosynthetic; domains GrbE
- FNZ07_17550 (QDQ83029.1): cyclic peptide export ABC transporter. predicted role: transport
- FNZ07_17555 (QDQ83030.1): ATP-binding cassette domain-containing protein. predicted role: transport
- FNZ07_17560 (QDQ83031.1): amino acid adenylation domain-containing protein. predicted role: biosynthetic; domain order Condensation_Starter - AMP-binding - PCP - Condensation_LCL
- FNZ07_17565 (QDQ83032.1): amino acid adenylation domain-containing protein. predicted role: biosynthetic; domain order AMP-binding - PCP - Condensation_DCL - AMP-binding - PCP - Condensation_LCL - AMP-binding - PCP - Condensation_DCL - AMP-binding - PCP - Epimerization - TIGR01720 - Condensation_DCL - AMP-binding - PCP
- FNZ07_17570 (QDQ83033.1): amino acid adenylation domain-containing protein. predicted role: biosynthetic; domain order Condensation_LCL - AMP-binding - PCP - Epimerization - Thioesterase
- FNZ07_17575 (QDQ85939.1): TonB-dependent siderophore receptor. predicted role: transport
- FNZ07_17580 (QDQ83034.1): ABC transporter substrate-binding protein. predicted role: transport
- fhuB (FNZ07_17585, QDQ83035.1): Fe(3+)-hydroxamate ABC transporter permease FhuB. predicted role: transport

References: PMID 31276269, doi:10.1002/anie.201906326